BECN1 (beclin 1, autophagy related)
Signalling relations curated in SPIKE. Organism: Homo sapiens.

- Member of: BECN1-PIK3C3 (complex); UVRAG-BECN1-PIK3C3 (complex); BIF-1 BECLIN 1 (complex); hVps34 Complex I (complex); Beclin-1 complex (complex); Class III PI3K (complex); hVps34 Complex II (complex); hVPs34 Complex III (complex)
- Upstream: UVRAG inhibits (-) the regulation of BECN1 by BECN1 by physical interaction, acting on BECN1 [Noble 2008, PMID 18641390]
- Upstream: BCL2L1 activates (+) the regulation of BECN1 by BECN1 by physical interaction, acting on BECN1 [Noble 2008, PMID 18641390]
- Upstream: BECN1 activates (+) BECN1 by physical interaction [Noble 2008, PMID 18641390]
- Upstream: MIR30A inhibits (-) BECN1. Luciferase activity assay [Zhu 2009, PMID 19535919]
- Upstream: DAPK1 inhibits (-) the regulation of BECN1 by BCL2L1 by phosphorylation, acting on BECN1. DAPK1 phosphorylates Beclin-1 on its BH3 domain, and releases the inhibitory Bcl-xl from it. [Zalckvar 2009, PMID 19180116] [Zalckvar 2009, PMID 19395874]
- Upstream: DAPK1 activates (+) BECN1 by phosphorylation [Zalckvar 2009, PMID 19180116] [Zalckvar 2009, PMID 19395874]
- Upstream: ATG14 activates (+) BECN1 by physical interaction [Sun 2008, PMID 19050071] [Matsunaga 2009, PMID 19270696] [Itakura 2009, PMID 19223761] [Itakura 2008, PMID 18843052] [Zhong 2009, PMID 19270693]
- Upstream: RUBCN inhibits (-) BECN1 by physical interaction [Matsunaga 2009, PMID 19270696] [Zhong 2009, PMID 19270693]
- Upstream: BCL2 inhibits (-) BECN1 by physical interaction [Liang 1998, PMID 9765397] [Pattingre 2005, PMID 16179260]
- Upstream: BCL2L1 inhibits (-) BECN1 by physical interaction [Liang 1998, PMID 9765397] [Oberstein 2007, PMID 17337444]
- Upstream: PINK1 activates (+) BECN1 by physical interaction [Michiorri 2010, PMID 20057503]
- Upstream: VMP1 activates (+) BECN1 by physical interaction [Ropolo 2007, PMID 17940279]
- Upstream: UVRAG activates (+) BECN1 by physical interaction [Liang 2006, PMID 16799551]
- Upstream: AMBRA1 activates (+) BECN1 by physical interaction [Fimia 2007, PMID 17589504]
- Upstream: HMGB1 inhibits (-) the regulation of BECN1 by BCL2 by physical interaction, acting on BECN1. binds Beclin 1 and blocks Bcl2 interaction, promotes Bcl-2 phosphorylation during starvation [Tang 2010, PMID 20819940]
- Upstream: MCL1 inhibits (-) BECN1 by physical interaction [Germain 2011, PMID 21139567] [Elgendy 2011, PMID 21353614]
- Upstream: Caspases, effector inhibits (-) BECN1 by proteolytic processing [Norman 2010, PMID 21121091] [Luo 2010, PMID 19713971] [Cho 2009, PMID 18842334] [Wirawan 2010, PMID 21364619]
- Upstream: TNFAIP3 inhibits (-) BECN1 by deubiqitination [Shi 2010, PMID 20501938]
- Upstream: TRAF6 activates (+) BECN1 by polyubiquitination. regulates Beclin and Vps34 activity during inflammatory induced autophagy [Shi 2010, PMID 20501938]
- Upstream: UVRAG activates (+) the regulation of PIK3C3 by BECN1 by physical interaction, acting on BECN1 [Eisenberg-Lerner 2009, PMID 19172397]
- Downstream: BECN1 activates (+) the regulation of PIK3C3 by PIK3R4, acting on PIK3R4 [Yan 2009, PMID 18957027]
- Downstream: BECN1 activates (+) BECN1 by physical interaction [Noble 2008, PMID 18641390]
- Downstream: BECN1 activates (+) PIK3C3 by physical interaction [Eisenberg-Lerner 2009, PMID 19172397]
- Interacts with: TRABD (IP) [PMID 20562859]; BCL2L1 (IP) [PMID 16713569, 19180116]; RUBCNL (IP) [PMID 20562859]; AFG3L2 (IP) [PMID 20562859]; GSPT1 (IP) [PMID 20562859]; SLC27A4 (IP) [PMID 20562859]; ZWINT (IP) [PMID 20562859]; BCL2 (IP) [PMID 16713569, 17446862]; SMC1A (IP) [PMID 20562859]; USP11 (IP) [PMID 20562859]; GFI1B (IP) [PMID 16713569]; PSMC5 (IP) [PMID 16713569]; XPO1 (IP) [PMID 16713569]; PIK3C3 (IP) [PMID 20562859]; PIK3R2 (IP) [PMID 16713569]; DZIP3 (IP) [PMID 20562859]; TBC1D7 (IP) [PMID 20562859]; MCL1 (IP) [PMID 17446862]; DAPK1 [PMID 19180116]; SMC3 (IP) [PMID 20562859]; PTOV1 (IP) [PMID 20562859]; SEH1L (IP) [PMID 20562859]; TSC1 (IP) [PMID 20562859]; GOPC (IP) [PMID 16713569]; TP53BP2 (IP) [PMID 20562859]